1'-Hydroxy-gamma-carotene glucoside (cpd14592) in ModelSEED biochemistry

formula C46H68O6, charge 0, mass 716.0; SMILES CC1=C(/C=C/C(C)=C/C=C/C(C)=C/C=C/C=C(C)/C=C/C=C(C)/C=C/C=C(\C)CCCC(C)(C)O[C@@H]2O[C@H](CO)[C@@H](O)[C@H](O)[C@H]2O)C(C)(C)CCC1; InChIKey WWXDXMCAUBHMOT-JBFWJIDASA-N

KEGG C15861

Formed in:
- 1'-Hydroxy-gamma-carotene => 1'-Hydroxy-gamma-carotene glucoside (rxn07377)
Consumed in:
- 1'-Hydroxy-gamma-carotene glucoside <=> 1'-Hydroxy-gamma-carotene glucoside ester (rxn07378)